A human disease entry

[Genes]
- ACACA (acetyl-CoA carboxylase alpha)

This disease is Acetyl-CoA carboxylase-alpha deficiency.
KEGG disease H02711
Category: Inherited metabolic disorder

Acetyl-CoA carboxylase-alpha deficiency (ACACAD) is a rare autosomal recessive inborn error of metabolism caused by mutations in ACACA. ACACAD is characterized by hypotonia, motor and intellectual developmental delay. ACACA encodes acetyl-CoA carboxylase which is the rate-limiting enzyme in the de novo biosynthesis of fatty acids.

[Classification]
- Human diseases in ICD-11 classification > 05 Endocrine, nutritional or metabolic diseases > Metabolic disorders > Inborn errors of metabolism > 5C52  Inborn errors of lipid metabolism

[Cross-references]
- ICD-11: 5C52.Y
- MeSH: C562678
- OMIM: 613933

[References]
- Lou X et al. Biallelic Mutations in ACACA Cause a Disruption in Lipid Homeostasis That Is Associated With Global Developmental Delay, Microcephaly, and Dysmorphic Facial  Features. Front Cell Dev Biol 9:618492 (2021) doi:10.3389/fcell.2021.618492
- Shafieipour N et al. The third patient of ACACA-related acetyl-CoA carboxylase deficiency with seizure and literature review. Eur J Med Genet 66:104707 (2023) doi:10.1016/j.ejmg.2023.104707
